EC 4.3.3 (BRENDA)
MetaCyc pathways: 4-nitrobenzoate degradation; Amaryllidacea alkaloids biosynthesis; indolmycin biosynthesis; phosphopantothenate biosynthesis II; saliniketal A biosynthesis
KEGG pathways: Biosynthesis of secondary metabolites; Glycerophospholipid metabolism; Isoquinoline alkaloid biosynthesis